Target: zinc finger CCCH-type containing 14
Class: protein
Family: RNA-binding proteins (RBPs)
Genes: human ZC3H14; mouse Zc3h14; rat Zc3h14

Ligands:
1. Approved drug: clofazimine (inhibitor, binding; human; PMID 32589834)
2. Approved drug: duloxetine (inhibitor, binding; human; PMID 32589834)
3. Approved drug: saquinavir (inhibitor, binding; human; PMID 32589834)